HMSD
Organism: Homo sapiens
Identifier: P0C7T4
Protein name: Minor histocompatibility protein HMSD variant form

Regulation collected from pathway and interaction resources:
FOXP3 (Forkhead box protein P3) regulates transcription of HMSD [HTRIdb; PMID 20554955]

Intercellular roles and location: ecm, ecm regulator, secreted